Arsenic Trioxide
Dicentrarchus labrax, Comparative Toxicogenomics Database, MeSH D000077237

Arsenic Trioxide results in increased expression of mRNA:
- BAX, CAT, GSR, HSP70, PRDX1, SOD1 (PMID 26976014)
- CASP3, MT (PMID 27041665)
- CASP8, CASP9 (PMID 29571380)

Arsenic Trioxide results in decreased expression of mRNA:
- BCL2, CAT (PMID 27746373)
- IL1B (PMID 27041665)

Arsenic Trioxide affects the expression of mRNA:
- ABCC1, ABCC2 (PMID 30041384)

Effects on cell and tissue processes:
- Arsenic Trioxide results in increased apoptotic process, in Brain, Cell Line, Transformed (PMID 27746373)
- Arsenic Trioxide affects mitotic cell cycle process, in Brain, Cell Line, Transformed (PMID 27746373)
- Arsenic Trioxide results in increased necrotic cell death, in Hepatocytes (PMID 29571380)
- Arsenic Trioxide results in decreased peroxidase activity, in Leukocytes (PMID 29571380)
- Arsenic Trioxide results in increased peroxidase activity, in Serum (PMID 29571380)
- Arsenic Trioxide results in increased positive regulation of cell death, in Leukocytes, Cells, Cultured (PMID 27041665)
- Arsenic Trioxide results in increased positive regulation of cell death, in Erythrocytes, Cells, Cultured (PMID 26976014)
- Arsenic Trioxide results in increased reactive oxygen species biosynthetic process, in Brain, Cell Line, Transformed (PMID 27746373)
- Arsenic Trioxide results in decreased respiratory burst involved in defense response, in Leukocytes (PMID 29571380)
- Arsenic Trioxide results in increased vacuole organization, in Liver (PMID 29571380)
